CellML model, repository ModelEngineering/ExplorerSB: Noble Ventricular Cell Model 1998

This version of the model has been curated and unit checked and is known to run in PCEnv, COR and Jsim. A PCEnv session file is also available for this model.
The Noble98 (Noble et al. 1998) model of the guinea-pig ventricular cell was a development of the Noble91 (Noble et al. 1991) model and included representation of the components of IK, (IKr and IKs), the persistent sodium current and a dyadic space between the sarcolemma and the sarcoplasmic reticulum. In several important respects this model was a major improvement on the earlier model. However on rigorous testing for new applications problems associated with the calcium dynamics equations were found in the new model. The model demonstrated here is an attempt at 'correcting' the inability of Noble98 to reproduce a mechanism of initiation of Early After-Depolarizations (EADs), the voltage-dependence of calcium release from the sarcoplasmic reticulum (SR) and also to improve the shape of the calcium transient.

Component membrane
  values: V = -93.055 millivolt, R = 8314.47 joule per kilomole kelvin, T = 310 kelvin, F = 96485.3 coulomb per mole, Cm = 9.5e-05 microF, stim_start = 0.1 second, stim_end = 600 second, stim_period = 1 second, stim_duration = 0.002 second, stim_amplitude = -6 nanoA
  i_Stim = {stim_amplitude if time >= stim_start and time <= stim_end and time - stim_start - floor((time - stim_start) / stim_period) * stim_period <= stim_duration; otherwise 0}
  d(V)/dtime = (-1) / Cm * (i_Stim + i_K1 + i_to + i_Kr + i_Ks + i_NaK + i_Na + i_b_Na + i_p_Na + i_Ca_L_Na_cyt + i_Ca_L_Na_ds + i_NaCa_cyt + i_NaCa_ds + i_Ca_L_Ca_cyt + i_Ca_L_Ca_ds + i_Ca_L_K_cyt + i_Ca_L_K_ds + i_b_Ca)
Component reversal_potentials
  values: P_kna = 0.03
  E_Na = R * T / F * ln(Na_o / Na_i)
  E_K = R * T / F * ln(K_o / K_i)
  E_Ks = R * T / F * ln((K_o + P_kna * Na_o) / (K_i + P_kna * Na_i))
  E_Ca = 0.5 * R * T / F * ln(Ca_o / Ca_i)
  E_mh = R * T / F * ln((Na_o + 0.12 * K_o) / (Na_i + 0.12 * K_i))
Component time_independent_potassium_current
  values: K_mk1 = 10 millimolar, g_K1 = 0.5 microS
  i_K1 = g_K1 * K_o / (K_o + K_mk1) * (V - E_K) / (1 + exp((V - E_K - 10) * F * 1.25 / (R * T)))
Component rapid_delayed_rectifier_potassium_current
  values: g_Kr1 = 0.0028 microS, g_Kr2 = 0.0017 microS
  i_Kr = (g_Kr1 * xr1 + g_Kr2 * xr2) * 1 / (1 + exp((V + 9) / 22.4)) * (V - E_K)
Component rapid_delayed_rectifier_potassium_current_xr1_gate
  values: xr1 = 9.88715e-06
  alpha_xr1 = 50 / (1 + exp((-(V - 5)) / 9))
  beta_xr1 = 0.05 * exp((-(V - 20)) / 15)
  d(xr1)/dtime = alpha_xr1 * (1 - xr1) - beta_xr1 * xr1
Component rapid_delayed_rectifier_potassium_current_xr2_gate
  values: xr2 = 2.15138e-07
  alpha_xr2 = 50 / (1 + exp((-(V - 5)) / 9))
  beta_xr2 = 0.4 * exp(-((V + 30) / 30)^3)
  d(xr2)/dtime = alpha_xr2 * (1 - xr2) - beta_xr2 * xr2
Component slow_delayed_rectifier_potassium_current
  values: g_Ks = 0.0016 microS
  i_Ks = g_Ks * xs^2 * (V - E_Ks)
Component slow_delayed_rectifier_potassium_current_xs_gate
  values: xs = 6.72192e-07
  alpha_xs = 14 / (1 + exp((-(V - 40)) / 9))
  beta_xs = 1 * exp((-V) / 45)
  d(xs)/dtime = alpha_xs * (1 - xs) - beta_xs * xs
Component fast_sodium_current
  values: g_Na = 0.5 microS
  i_Na = g_Na * m^3 * h * (V - E_mh)
Component fast_sodium_current_m_gate
  values: m = 0.00157542, delta_m = 1e-05 millivolt
  E0_m = V + 41
  alpha_m = {2000 if abs(E0_m) < delta_m; otherwise 200 * E0_m / (1 - exp((-0.1) * E0_m))}
  beta_m = 8000 * exp((-0.056) * (V + 66))
  d(m)/dtime = alpha_m * (1 - m) - beta_m * m
Component fast_sodium_current_h_gate
  values: h = 0.994654, shift_h = 0 millivolt
  alpha_h = 20 * exp((-0.125) * (V + 75 - shift_h))
  beta_h = 2000 / (1 + 320 * exp((-0.1) * (V + 75 - shift_h)))
  d(h)/dtime = alpha_h * (1 - h) - beta_h * h
Component persistent_sodium_current
  values: g_pna = 0.0027 microS
  i_p_Na = g_pna * 1 / (1 + exp((-(V + 52)) / 8)) * (V - E_Na)
Component sodium_background_current
  values: g_bna = 0.0006 microS
  i_b_Na = g_bna * (V - E_Na)
Component L_type_Ca_channel
  values: P_Ca_L = 1 nanoA per millimolar, P_CaK = 0.002, P_CaNa = 0.01, KCaChoff = 0.01 millimolar, Kmdsinact = 0.001 millimolar, FrICa = 0.7
  i_Ca_L_Ca_cyt = (1 - FrICa) * 4 * P_Ca_L * d * CaChoncyt * (V - 50) * F / (R * T) / (1 - exp((-(V - 50)) * F * 2 / (R * T))) * (Ca_i * exp(100 * F / (R * T)) - Ca_o * exp((-(V - 50)) * F * 2 / (R * T)))
  i_Ca_L_K_cyt = (1 - FrICa) * P_CaK * P_Ca_L * d * CaChoncyt * (V - 50) * F / (R * T) / (1 - exp((-(V - 50)) * F / (R * T))) * (K_i * exp(50 * F / (R * T)) - K_o * exp((-(V - 50)) * F / (R * T)))
  i_Ca_L_Na_cyt = (1 - FrICa) * P_CaNa * P_Ca_L * d * CaChoncyt * (V - 50) * F / (R * T) / (1 - exp((-(V - 50)) * F / (R * T))) * (Na_i * exp(50 * F / (R * T)) - Na_o * exp((-(V - 50)) * F / (R * T)))
  i_Ca_L_Ca_ds = FrICa * 4 * P_Ca_L * d * CaChonds * (V - 50) * F / (R * T) / (1 - exp((-(V - 50)) * F * 2 / (R * T))) * (Ca_i * exp(100 * F / (R * T)) - Ca_o * exp((-(V - 50)) * F * 2 / (R * T)))
  i_Ca_L_K_ds = FrICa * P_CaK * P_Ca_L * d * CaChonds * (V - 50) * F / (R * T) / (1 - exp((-(V - 50)) * F / (R * T))) * (K_i * exp(50 * F / (R * T)) - K_o * exp((-(V - 50)) * F / (R * T)))
  i_Ca_L_Na_ds = FrICa * P_CaNa * P_Ca_L * d * CaChonds * (V - 50) * F / (R * T) / (1 - exp((-(V - 50)) * F / (R * T))) * (Na_i * exp(50 * F / (R * T)) - Na_o * exp((-(V - 50)) * F / (R * T)))
  i_Ca_L = i_Ca_L_Ca_cyt + i_Ca_L_K_cyt + i_Ca_L_Na_cyt + i_Ca_L_Ca_ds + i_Ca_L_K_ds + i_Ca_L_Na_ds
Component L_type_Ca_channel_d_gate
  values: d = 2.27644e-08, speed_d = 3
  E0_d = V + 24 - 5
  alpha_d = {120 if abs(E0_d) < 0.0001; otherwise 30 * E0_d / (1 - exp((-E0_d) / 4))}
  beta_d = {120 if abs(E0_d) < 0.0001; otherwise 12 * E0_d / (exp(E0_d / 10) - 1)}
  d(d)/dtime = speed_d * (alpha_d * (1 - d) - beta_d * d)
Component L_type_Ca_channel_f_gate
  values: f = 4.03083e-09, speed_f = 0.3, delta_f = 0.0001 millivolt
  E0_f = V + 34
  alpha_f = {25 if abs(E0_f) < delta_f; otherwise 6.25 * E0_f / (exp(E0_f / 4) - 1)}
  beta_f = 12 / (1 + exp((-1) * (V + 34) / 4))
  CaChoffcyt = Ca_i / (KCaChoff + Ca_i)
  d(f)/dtime = (120 * (1 - f) * CaChoffcyt + (1 - f) * (1 - CaChoffcyt)) * speed_f * beta_f - alpha_f * f
  CaChoncyt = (1 - f) * (1 - CaChoffcyt)
  CaChoffds = Ca_ds / (Kmdsinact + Ca_ds)
  CaChonds = (1 - f) * (1 - CaChoffds)
Component calcium_background_current
  values: g_bca = 0.00025 microS
  i_b_Ca = g_bca * (V - E_Ca)
Component transient_outward_current
  values: g_to = 0.005 microS, g_tos = 0
  i_to = g_to * (g_tos + s * (1 - g_tos)) * r * (V - E_K)
Component transient_outward_current_s_gate
  values: s = 0.99987
  alpha_s = 0.033 * exp((-V) / 17)
  beta_s = 33 / (1 + exp((-0.125) * (V + 10)))
  d(s)/dtime = alpha_s * (1 - s) - beta_s * s
Component transient_outward_current_r_gate
  values: r = 1.83984e-08
  d(r)/dtime = 333 * (1 / (1 + exp((-(V + 4)) / 5)) - r)
Component sodium_potassium_pump
  values: i_NaK_max = 0.7 nanoA, K_mK = 1 millimolar, K_mNa = 40 millimolar
  i_NaK = i_NaK_max * K_o / (K_mK + K_o) * Na_i / (K_mNa + Na_i)
Component sodium_calcium_exchanger
  values: k_NaCa = 0.0005 nanoA, n_NaCa = 3, d_NaCa = 0, gamma = 0.2, FRiNaCa = 0.001
  i_NaCa_cyt = (1 - FRiNaCa) * k_NaCa * (exp(gamma * (n_NaCa - 2) * V * F / (R * T)) * Na_i^n_NaCa * Ca_o - exp((gamma - 1) * (n_NaCa - 2) * V * F / (R * T)) * Na_o^n_NaCa * Ca_i) / ((1 + d_NaCa * (Ca_i * Na_o^n_NaCa + Ca_o * Na_i^n_NaCa)) * (1 + Ca_i / 0.0069))
  i_NaCa_ds = FRiNaCa * k_NaCa * (exp(gamma * (n_NaCa - 2) * V * F / (R * T)) * Na_i^n_NaCa * Ca_o - exp((gamma - 1) * (n_NaCa - 2) * V * F / (R * T)) * Na_o^n_NaCa * Ca_ds) / ((1 + d_NaCa * (Ca_ds * Na_o^n_NaCa + Ca_o * Na_i^n_NaCa)) * (1 + Ca_ds / 0.0069))
  i_NaCa = i_NaCa_cyt + i_NaCa_ds
Component sarcoplasmic_reticulum_calcium_pump
  values: K_cyca = 0.0003 millimolar, K_xcs = 0.4, K_srca = 0.5 millimolar, alpha_up = 0.4 millimolar per second, beta_up = 0.03 millimolar per second
  K_1 = K_cyca * K_xcs / K_srca
  K_2 = Ca_i + Ca_up * K_1 + K_cyca * K_xcs + K_cyca
  i_up = Ca_i / K_2 * alpha_up - Ca_up * K_1 / K_2 * beta_up
Component calcium_translocation
  i_trans = 50 * (Ca_up - Ca_rel)
Component calcium_release
  values: K_leak_rate = 0.05 per second, K_m_rel = 250 per second, K_m_Ca_cyt = 0.0005 millimolar, K_m_Ca_ds = 0.01 millimolar, ActFrac = 0.00018303, ProdFrac = 0.0109931
  VoltDep = exp(0.08 * (V - 40))
  CaiReg = Ca_i / (Ca_i + K_m_Ca_cyt)
  CadsReg = Ca_ds / (Ca_ds + K_m_Ca_ds)
  RegBindSite = CaiReg + (1 - CaiReg) * CadsReg
  ActRate = 0 * VoltDep + 90 * RegBindSite^2
  InactRate = 60 + 500 * RegBindSite^2
  SpeedRel = {5 if V < -50; otherwise 1}
  PrecFrac = 1 - ActFrac - ProdFrac
  d(ActFrac)/dtime = PrecFrac * SpeedRel * ActRate - ActFrac * SpeedRel * InactRate
  d(ProdFrac)/dtime = ActFrac * SpeedRel * InactRate - SpeedRel * 1 * ProdFrac
  i_rel = ((ActFrac / (ActFrac + 0.25))^2 * K_m_rel + K_leak_rate) * Ca_rel
Component extracellular_sodium_concentration
  values: Na_o = 140 millimolar
Component intracellular_sodium_concentration
  values: Na_i = 5.68929 millimolar
  d(Na_i)/dtime = (-1) / (1 * V_i * F) * (i_Na + i_p_Na + i_b_Na + 3 * i_NaK + 3 * i_NaCa_cyt + i_Ca_L_Na_cyt + i_Ca_L_Na_ds)
Component extracellular_calcium_concentration
  values: Ca_o = 2 millimolar
Component extracellular_potassium_concentration
  values: K_o = 4 millimolar
Component intracellular_potassium_concentration
  values: K_i = 138.496 millimolar
  d(K_i)/dtime = (-1) / (1 * V_i * F) * (i_K1 + i_Kr + i_Ks + i_Ca_L_K_cyt + i_Ca_L_K_ds + i_to - 2 * i_NaK)
Component intracellular_calcium_concentration
  values: Ca_i = 5.60867e-06 millimolar, Ca_ds = 2.15624e-07 millimolar, Ca_up = 0.187471 millimolar, Ca_rel = 0.18561 millimolar, Ca_Calmod = 0.000221858 millimolar, Ca_Trop = 0.000139825 millimolar, Calmod = 0.02 millimolar, Trop = 0.05 millimolar, alpha_Calmod = 100000 per millimolar second, beta_Calmod = 50 per second, alpha_Trop = 100000 per millimolar second, beta_Trop = 200 per second, radius = 12 micrometre, length = 74 micrometre, V_ds_ratio = 0.1, V_rel_ratio = 0.1, V_e_ratio = 0.4, V_up_ratio = 0.01, Kdecay = 10 per second
  V_Cell = 3.14159 * (radius / 1000)^2 * length / 1000
  V_i_ratio = 1 - V_e_ratio - V_up_ratio - V_rel_ratio
  V_i = V_Cell * V_i_ratio
  d(Ca_i)/dtime = (-1) / (2 * 1 * V_i * F) * (i_Ca_L_Ca_cyt + i_b_Ca - 2 * i_NaCa_cyt - 2 * i_NaCa_ds) + Ca_ds * V_ds_ratio * Kdecay + i_rel * V_rel_ratio / V_i_ratio - d(Ca_Calmod)/dtime - d(Ca_Trop)/dtime - i_up
  d(Ca_ds)/dtime = (-1) * i_Ca_L_Ca_ds / (2 * 1 * V_ds_ratio * V_i * F) - Ca_ds * Kdecay
  d(Ca_up)/dtime = V_i_ratio / V_up_ratio * i_up - i_trans
  d(Ca_rel)/dtime = V_up_ratio / V_rel_ratio * i_trans - i_rel
  d(Ca_Calmod)/dtime = alpha_Calmod * Ca_i * (Calmod - Ca_Calmod) - beta_Calmod * Ca_Calmod
  d(Ca_Trop)/dtime = alpha_Trop * Ca_i * (Trop - Ca_Trop) - beta_Trop * Ca_Trop